Relations of Homo sapiens OTUD3 in Comparative Toxicogenomics Database, through Pathway Commons
Gene-to-gene relations here were derived automatically, often by joining two papers through a shared chemical. They need not mean that one gene acts on the other.

OTUD3 has its expression controlled by PPARA [PMID 19710929].
OTUD3 is affected by 2,3,7,8-tetrachlorodibenzodioxine [PMID 21296121]; FR900359 [PMID 37730182]; Resveratrol [PMID 23557933]; acrolein [PMID 32699268]; aflatoxin B1 [PMID 20106945]; alpha-pinene [PMID 32699268]; cisplatin [PMID 27594783]; methyl methanesulfonate [PMID 23649840, 26011545]; methylparaben [PMID 31745603]; ozone [PMID 32699268]; paracetamol [PMID 21420995, 29067470, 33387578]; pirinixic acid [PMID 19710929]; urethane [PMID 28818685]; valproic acid [PMID 29154799]; volatile organic compound [PMID 32699268].